Text mining of the figure suggests these Homo sapiens genes: CYP2C9, TUBB, GSTA4, CYP2D6, F2, CCL2, PLAUR, ESR2, MAPK4, IFNG, SLC6A4, KIT, SQLE, RET, CYP1A2, JAK2, CAT, AR, BCL2, CYP2E1, BAX, TP53, IKBKB, NR1H2, GSR, LCAT, HBB, DRD3, PIN1, SQSTM1, CASP9, PON1, PPARG, CHRM3, ELANE, LCK, FSHB, ESR1, AKR1C1, MGLL, SERPINE1, ATP2A2, SOX7, CASP3, SLC6A2, PDK2, LHB, TPPP3, SLC6A3, PLAU, SIRT1, SLC22A2, AKT1, STAT3, EGR1, KDR, TNF, IL2, ACE2, CYP2B6, MAP1LC3A, ATP1A1, ACTB, FOS, IL10, IMPDH2, ALB, SOD1, ANO1, PCK1, BACE1, MCL1, THRA, ATP1A2, BECN1, FKBP5, PRKCA, CYP3A4, GFAP, ATP1A3, ATF6, MAP1LC3B, GPT, ABCB1, CYP1A1, IL1B, EIF2AK3, NFE2L2, SIK1, P2RX4, ABCC1, THRB, BAG3, HTR2B, FKBP4, NR1H3, FAAH, HTR1D, AKR1C3, COL4A1, SLC18A2, CD68, ACHE, AKR1C2, ERN1, NFKB1, SOD2, HMOX1, KLF10, BTG2, HTR3A, IL6, CDKN1A, BCHE

Caption: Network diagram construction. (A) The interactions between PD-related targets are classified according to Gene Ontology (GO) terminology. Targets are divided into three categories: biological process (blue), cell composition (orange) and molecular function (green). (B) Network analysis shows the enrichment KEGG pathway of 121 PD-related targets, including the AGE-RAGE signaling pathway, lipid metabolism and atherosclerosis, neurodegenerative diseases, cancer and other related pathways. (C) The molecular interaction network shows the relationship between environmental toxins and their corresponding targets. The hexagonal shape of the color block represents environmental toxins, and the surrounding network displays corresponding biological targets and related molecular pathways
Paper: Speculation on the Mechanism of Parkinson’s Disease Induced by Risk Residual Pesticides in Fresh Jujube and Hawthorn Through Network Toxicology and Molecular Docking Analysis. Yecan Pan, et al. Foods. 2025 Oct;14(19). PMC12524234, F3
Pathway figure: Network diagram construction
